# Leucyl-leucine
KEGG compound C11332

Properties:
* Formula: C12H24N2O3
* Exact mass: 244.1787
* Mol weight: 244.33

Cross-references:
* CAS: 2883-36-5
* PubChem: 13507
* NIKKAJI: J257.347D
